RHEA:15961: hydroxymandelonitrile glucosyltransferase

Enzyme classification: EC 2.4.1.178, hydroxymandelonitrile glucosyltransferase
Equation: 4-hydroxymandelonitrile + UDP-alpha-D-glucose = taxiphyllin + UDP + H(+)
Left side:
- 4-hydroxymandelonitrile: CHEBI:18115; formula C8H7NO2, charge 0; SMILES N#CC(O)c1ccc(O)cc1
- UDP-alpha-D-glucose [UDP-α-D-glucose(2−)]: CHEBI:58885; formula C15H22N2O17P2, charge -2; SMILES O=c1ccn([C@@H]2O[C@H](COP(=O)([O-])OP(=O)([O-])O[C@H]3O[C@H](CO)[C@@H](O)[C@H](O)[C@H]3O)[C@@H](O)[C@H]2O)c(=O)[nH]1
Right side:
- taxiphyllin [(R)-4-hydroxymandelonitrile β-D-glucoside]: CHEBI:16267; formula C14H17NO7, charge 0; SMILES N#C[C@H](O[C@@H]1O[C@H](CO)[C@@H](O)[C@H](O)[C@H]1O)c1ccc(O)cc1
- UDP [UDP(3−)]: CHEBI:58223; formula C9H11N2O12P2, charge -3; SMILES O=c1ccn([C@@H]2O[C@H](COP(=O)([O-])OP(=O)([O-])[O-])[C@@H](O)[C@H]2O)c(=O)[nH]1
- H(+) [hydron]: CHEBI:15378; formula H, charge 1; SMILES [H+]
Reaction SMILES (left to right): N#CC(O)C1=CC=C(O)C=C1.O=C1C=CN([C@@H]2O[C@H](COP(=O)([O-])OP(=O)([O-])O[C@H]3O[C@H](CO)[C@@H](O)[C@H](O)[C@H]3O)[C@@H](O)[C@H]2O)C(=O)N1>>N#C[C@H](O[C@@H]1O[C@H](CO)[C@@H](O)[C@H](O)[C@H]1O)C1=CC=C(O)C=C1.O=C1C=CN([C@@H]2O[C@H](COP(=O)([O-])OP(=O)([O-])[O-])[C@@H](O)[C@H]2O)C(=O)N1.[H+]
Status: approved, chemically balanced.
Gene Ontology function: GO:0047239 hydroxymandelonitrile glucosyltransferase activity
Cross-references: MetaCyc 2.4.1.178-RXN; KEGG R02709

Literature: PMID:6230992
